Pathway figure: Nrf2 Pathway and Oxidative Stress as a Common Target for Treatment of Diabetes and Its Comorbidities
Paper: Nrf2 Pathway and Oxidative Stress as a Common Target for Treatment of Diabetes and Its Comorbidities. Michelle Yi, et al. Int J Mol Sci. 2024 Jan;25(2). PMC10815857, F2

Caption: The mechanisms of metformin (by itself or with luteolin) and liraglutide detoxifying the liver through the Nrf2/Keap1 signaling pathway, as well as the mechanisms of CCl4 and methotrexate inducing liver toxication by inhibiting the Nrf2/Keap1 signaling pathway: pCREB, phosphorylated cAMP response element-binding protein; Nrf2, nuclear factor erythroid 2–related factor 2; Keap1, Kelch-like ECH-associated protein 1
